MNXR118085: RXN-13443.c

Reaction: NAD(P) + (3R)-hydroxy-(7Z,10Z,13Z,16Z,19Z)-docosapentaenoyl-CoA = NAD(P)H + 3-oxo-(7Z,10Z,13Z,16Z,19Z)-docosapentaenoyl-CoA
Not balanced or not checked.
Compounds:
- NAD(P) (MNXM137; metacycM:NAD-P-OR-NOP), C21H25N7O14P2*, charge -1, SMILES [*]O[C@@H]1[C@H](O)[C@@H](COP(=O)([O-])OP(=O)([O-])OC[C@H]2O[C@@H]([N+]3=CC=CC(C(N)=O)=C3)[C@H](O)[C@@H]2O)O[C@H]1N1C=NC2=C(N)N=CN=C21
- (3R)-hydroxy-(7Z,10Z,13Z,16Z,19Z)-docosapentaenoyl-CoA (MNXM97393; chebi:76460), C43H64N7O18P3S, charge -4, SMILES CC/C=C\C/C=C\C/C=C\C/C=C\C/C=C\CCC[C@@H](O)CC(=O)SCCNC(=O)CCNC(=O)[C@H](O)C(C)(C)COP(=O)([O-])OP(=O)([O-])OC[C@H]1O[C@@H](N2C=NC3=C2N=CN=C3N)[C@H](O)[C@@H]1OP(=O)([O-])[O-]
- NAD(P)H (MNXM162231; metacycM:NADH-P-OR-NOP), C21H26N7O14P2*, charge -2, SMILES [*]O[C@@H]1[C@H](O)[C@@H](COP(=O)([O-])OP(=O)([O-])OC[C@H]2O[C@@H](N3C=CCC(C(N)=O)=C3)[C@H](O)[C@@H]2O)O[C@H]1N1C=NC2=C1N=CN=C2N
- 3-oxo-(7Z,10Z,13Z,16Z,19Z)-docosapentaenoyl-CoA (MNXM730960; chebi:73863), C43H62N7O18P3S, charge -4, SMILES CC/C=C\C/C=C\C/C=C\C/C=C\C/C=C\CCCC(=O)CC(=O)SCCNC(=O)CCNC(=O)[C@H](O)C(C)(C)COP(=O)([O-])OP(=O)([O-])OC[C@H]1O[C@@H](N2C=NC3=C2N=CN=C3N)[C@H](O)[C@@H]1OP(=O)([O-])[O-]
EC numbers: 1.1.1.100 (3-oxoacyl-[acyl-carrier-protein] reductase); 1.1.1.330 (very-long-chain 3-oxoacyl-CoA reductase)

The same reaction in each source database:
- MetaCyc RXN-13443: (3R,5Z,8Z,11Z,14Z,17Z)-3-hydroxydocosapentaenoyl-CoA + NAD(P)+ <= (5Z,8Z,11Z,14Z,17Z)-3-oxodocosapentaenoyl-CoA + NAD(P)H + H+
- ModelSEED rxn28224 (RXN-13443.c): H+ + NADH-P-OR-NOP + 3-oxo-docosapentaenoyl-CoA = NAD-P-OR-NOP + 3-hydroxy-docosapentaenoyl-CoA
